isocitrate(3-) (Homo sapiens): relations recorded in Recon X
The pairs below are inferred automatically from reactions and complexes. Any citations are for those, not for the pair itself.

isocitrate(3-) is produced from 2-oxoglutarate(2-) [PMID 8187868, 12234803]; cis-aconitate(3-) [PMID 15263083, 16511074]; citrate(3-) [PMID 10419470, 17244191, 17244192]; oxalatosuccinate(3-) [PMID 9866202, 10521434, 16489927, 18484410].
isocitrate(3-) is used to produce 2-oxoglutarate(2-) [PMID 8187868, 10521434, 10601238, 12234803, 14555658]; cis-aconitate(3-) [PMID 15263083, 16511074]; citrate(3-) [PMID 10419470, 17244191, 17244192]; oxalatosuccinate(3-) [PMID 9866202, 10521434, 16489927, 18484410].